Signalling pathways involved in glucose metabolism‐regulated NLRP3 inflammasome activation
Metabolic regulation of inflammasomes in inflammation. Qiuli Yang, et al. Immunology. 2019 Jun;157(2):95-109. PMC6526672, F2

The signalling pathways involved in glucose metabolism‐regulated NLRP3 inflammasome activation. Glucose metabolism mainly involves glycolysis, the pentose phosphate pathway (PPP) and the tricarboxylic acid (TCA) cycle. The metabolites participating in glycolysis are HK1 and PKM2. HK1 promotes NLRP3 inflammasome activation by enhancing glycolysis levels, requiring mTORC1 activation. Active PKM2 activates NLRP3 via lactate‐induced EIF2AK2 phosphorylation, and dimeric PKM2 combined with HIF1‐α promotes pro‐IL‐1β transcription. NADPH mostly derived from the PPP downregulates the expression of the NLRP3 inflammasome components, and a decreased amount of NAD + facilitates NLRP3 and ASC assembly by suppressing α‐tubulin deacetylase SIRT2 activity. The metabolites involved in the TCA cycle are citrate and succinate, both of which active the NLRP3 inflammasome. Succinate promotes HIF1‐α stabilization by reducing prolyl hydroxylase (PHD) release and induces reactive oxygen species (ROS) generation. Active Nrf2 translocates into the nucleus and enhances the expression of proteins to suppress ROS.

Automatic matches of the figure's words to Homo sapiens gene names (unchecked): HK1, SIRT2, HIF1A, EIF2AK2, NLRP3
